MNXR130674: phosphodiesterase I

Reaction: UMP + cytidine = Cytidylyl-3',5'-uracil + H2O
Not balanced or not checked.
Compounds:
- UMP (MNXM1104823; chebi:57865), C9H11N2O9P, charge -2, SMILES O=C1C=CN([C@@H]2O[C@H](COP(=O)([O-])[O-])[C@@H](O)[C@H]2O)C(=O)N1
- cytidine (MNXM1363925; chebi:17562), C9H13N3O5, charge 0, SMILES NC1=NC(=O)N([C@@H]2O[C@H](CO)[C@@H](O)[C@H]2O)C=C1
- Cytidylyl-3',5'-uracil (MNXM167508; sabiorkM:26786)
- H2O (WATER; mnx:WATER), H2O, charge 0, SMILES [H]O[H]
EC numbers: 3.1.4.1 (phosphodiesterase I)

The same reaction in each source database:
- SABIO-RK 11644: H2O + Cytidylyl-3',5'-uracil = UMP + Cytidine
